Organism: Homo sapiens
Source: CORUM
Cell line: HeLa cell nuclear extracts
Purification: pull down
Reference: PMID 11980720

Subunits (2):
- BAZ1B (bromodomain adjacent to zinc finger domain 1B): Tyrosine-protein kinase BAZ1B
- SMARCA5 (SNF2 related chromatin remodeling ATPase 5): SWI/SNF-related matrix-associated actin-dependent regulator of chromatin subfamily A member 5

Complex: WICH complex
WICH is a member of the ISWI-containing chromatin remodelling complexes.
Synonyms: WSTF-ISWI chromatin remodeling complex
Functions: DNA binding; protein binding; ATP binding; chromosome; DNA topological change
